Gut microbiota Quorum-Sensing CSF: Regulation of intestinal homeostasis via SLC22A5/OCTN2 (Human-Bacillus subtilis)
Organism: Bacillus subtilis subsp. subtilis str. 168, Homo sapiens
Type: Gene Ontology causal activity model
Gene products: HSPB1, SLC22A5, aprE, epr, phrC, vpr

Activities:
1. serine-type peptidase activity, enabled by epr [direct assay: PMID 17666034]
   phrC => Glu-Arg-Gly-Met-Thr zwitterion (located in extracellular region (part of Bacillus subtilis; part of lumen of intestine)) [PMID 17666034]
   occurs in: peptidoglycan-based cell wall (part of Bacillus subtilis) [PMID 17666034]
   part of: signaling receptor ligand precursor processing (part of quorum sensing) [PMID 17666034]

2. serine-type peptidase activity, enabled by aprE [direct assay: PMID 17666034]
   phrC => Glu-Arg-Gly-Met-Thr zwitterion (located in extracellular region (part of Bacillus subtilis; part of lumen of intestine)) [PMID 17666034]
   occurs in: peptidoglycan-based cell wall (part of Bacillus subtilis) [PMID 17666034]
   part of: signaling receptor ligand precursor processing (part of quorum sensing) [PMID 17666034]

3. serine-type peptidase activity, enabled by vpr [direct assay: PMID 17666034]
   phrC => Glu-Arg-Gly-Met-Thr zwitterion (located in extracellular region (part of Bacillus subtilis; part of lumen of intestine)) [PMID 17666034]
   occurs in: peptidoglycan-based cell wall (part of Bacillus subtilis) [PMID 17666034]
   part of: signaling receptor ligand precursor processing (part of quorum sensing) [PMID 17666034]

4. transmembrane transporter activity, enabled by SLC22A5 [direct assay: PMID 18005709]
   Glu-Arg-Gly-Met-Thr zwitterion (located in extracellular region (part of Bacillus subtilis; part of lumen of intestine)) => Glu-Arg-Gly-Met-Thr zwitterion (located in cytosol (part of colon epithelial cell)) [PMID 18005709]
   occurs in: apical plasma membrane (part of colon epithelial cell) [PMID 18005709]
   part of: sodium-dependent organic cation transport [PMID 18005709]

5. protein folding chaperone, enabled by HSPB1 [direct assay: PMID 20178975]
   occurs in: cytoplasm (part of colon epithelial cell) [PMID 18005709]
   part of: unnamed entity (part of intestinal epithelial structure maintenance) [PMID 18005709]; negative regulation of oxidative stress-induced intrinsic apoptotic signaling pathway [PMID 20178975]
   small-molecule activator (+): Glu-Arg-Gly-Met-Thr zwitterion (located in cytosol (part of colon epithelial cell))